A compound

## Properties
- Formula: C9H11N
- Exact mass: 133.0891
- Mol weight: 133.19

The compound described above: Tranylcypromine
KEGG compound C07155

## Comment
- Same as: D08625

## Cross-references
- CAS: 155-09-9
- PubChem: 9364
- NIKKAJI: J252.803G
